A glycan

Properties:
* Mass: 650.6
* Composition: (Gal)3 (LRha)1

Name of this glycan: (Gal)3 (LRha)1
KEGG glycan G06160

Cross-references:
* CCSD
* GlyTouCan: G45036AB
* JCGGDB: JCGG-STR012230
